Organism: Xanthomonas campestris pv. campestris (strain ATCC 33913 / DSM 3586 / NCPPB 528 / LMG 568 / P 25)

Sub-pathway: 5-phospho-alpha-D-ribose 1-diphosphate from D-ribose 5-phosphate (route I)
Step 1 of 1: Ribose-phosphate pyrophosphokinase, gene prs (XCC0873), UniProt Q8PC63, EC 2.7.6.1
  D-ribose 5-phosphate + ATP = 5-phospho-alpha-D-ribose 1-diphosphate + AMP + H(+) [RHEA:15609]
  Cofactors: Mg(2+)
  Location: Cytoplasm
  Evidence for the pathway: by sequence model

Pathway: 5-phospho-alpha-D-ribose 1-diphosphate biosynthesis (metabolic intermediate biosynthesis) in Xanthomonas campestris pv. campestris (strain ATCC 33913 / DSM 3586 / NCPPB 528 / LMG 568 / P 25).
